CHEK1
papillomavirus, PhosphoSitePlus kinase-substrate dataset

Notation: residue and position, then seven residues on each side, with modifiable residues in lower case

Substrates (1):
- E6: T156 SSRTRREtQL_____ (in vitro, human kinase)
